benzyl cinnamate
Homo sapiens, Comparative Toxicogenomics Database, MeSH C526327

Benzyl cinnamate results in increased expression of mRNA:
- AKR1C2, CYP1A1, MAFF, MT1A, MT2A, NQO1, TXN (PMID 20491607)
- CXCL8 (PMID 27965148)

Benzyl cinnamate results in decreased activity of protein:
- MAOA, MAOB (PMID 27270453)

Benzyl cinnamate results in increased expression of protein:
- CD86 (PMID 29540657)

Effects on cell and tissue processes:
- benzyl cinnamate results in increased monocyte activation involved in immune response, in THP-1 Cells (PMID 29540657)
